Organism: Homo sapiens
Source: UniProt family, family

Members (4):
KDM5A, KDM5B, KDM5C, KDM5D

Category: JARID1 histone demethylase